Fevipiprant (JAN/USAN/INN)
KEGG drug D10631

## Properties
Formula: C19H17F3N2O4S
Exact mass: 426.0861
Mol weight: 426.41

## Efficacy
Antiasthmatic, Anti-inflammatory, Prostaglandin D2 receptor antagonist

## Targets
PTGDR

## Pathways of the targets
Neuroactive ligand-receptor interaction (hsa04080)

## Classification
Target-based classification of drugs > G Protein-coupled receptors > Rhodopsin family > Prostaglandin > PTGDR

## Comment
Treatment of asthma, allergic rhinitis

## Cross-references
CAS: 872365-14-5
PubChem: 254741592
PDB-CCD: FSY[PDBj]
